zymosterol (Homo sapiens): relations recorded in Recon X
These relations were computed from reaction records, so a cited paper may support only one of the underlying steps.

zymosterol is produced from 4alpha-methylzymosterol [PMID 11108725]; 5alpha-cholest-8-en-3beta-ol [PMID 9291139, 9638657, 12162789]; zymosterol intermediate 2 [PMID 11969204, 12829805].
zymosterol is used to produce 4alpha-methylzymosterol [PMID 11108725]; 5alpha-cholest-8-en-3beta-ol [PMID 9291139, 9638657, 11519011, 12162789, 14404284, 17984220 and 3 more]; 5alpha-cholesta-7,24-dien-3beta-ol [PMID 2422166, 10391218, 10391219]; FAD [PMID 17984220, 19520779, 19520780].
zymosterol reacts with carbon dioxide [PMID 11108725].